9 reactions in ModelSEED biochemistry, ordered through shared intermediates.

1. rxn21733 | RXN-9222.c | 4-Hydroxybenzoate + all-trans-Heptaprenyl diphosphate => PPi + 3-heptaprenyl-4-hydroxybenzoate | EC 2.5.1.39
2. rxn25482 | RXN-9286.c | NADPH + O2 + H+ + 3-heptaprenyl-4-hydroxybenzoate => H2O + NADP + 3,4-dihydroxy-5-all-trans-heptaprenylbenzoate | EC 1.14.13.-
3. rxn22117 | 3-heptaprenyl-4,5-dihydroxybenzoate methyltransferase | S-Adenosyl-L-methionine + 3,4-dihydroxy-5-all-trans-heptaprenylbenzoate <=> S-Adenosyl-homocysteine + H+ + 3-(3,7,11,15,19,23-heptamethyltetracosa-2,6,10,14,18,22-hexaenyl) -4-hydroxy-5-methoxy-benzoic acid | EC 2.1.1.114
4. rxn25483 | RXN-9288.c | H+ + 3-(3,7,11,15,19,23-heptamethyltetracosa-2,6,10,14,18,22-hexaenyl) -4-hydroxy-5-methoxy-benzoic acid => CO2 + 2-methoxy-6-(all-trans-heptaprenyl)phenol | EC 4.1.1.-
5. rxn25459 | RXN-9226.c | NADPH + O2 + H+ + 2-methoxy-6-(all-trans-heptaprenyl)phenol => H2O + NADP + 2-methoxy-6-all trans-heptaprenyl-2-methoxy-1,4-benzoquinol | EC 1.14.13.-
6. rxn22109 | 2-heptaprenyl-6-methoxy-1,4-benzoquinone methyltransferase | S-Adenosyl-L-methionine + 2-methoxy-6-all trans-heptaprenyl-2-methoxy-1,4-benzoquinol <=> S-Adenosyl-homocysteine + H+ + 6-methoxy-3-methyl-2-all-trans-heptaprenyl-1,4-benzoquinol | EC 2.1.1.201
7. rxn25460 | RXN-9228.c | NADPH + O2 + H+ + 6-methoxy-3-methyl-2-all-trans-heptaprenyl-1,4-benzoquinol => H2O + NADP + 2-heptaprenyl-3-methyl-5-hydroxy-6-methoxy-1,4-benzoquinol | EC 1.14.13.-
8. rxn22119 | 3-demethylubiquinone-7 3-O-methyltransferase | S-Adenosyl-L-methionine + 2-heptaprenyl-3-methyl-5-hydroxy-6-methoxy-1,4-benzoquinol <=> S-Adenosyl-homocysteine + H+ + ubiquinol(7) | EC 2.1.1.64
9. rxn43744 | unnamed reaction | O2 + 6-methoxy-3-methyl-2-all-trans-heptaprenyl-1,4-benzoquinol + Donor-H2 <=> H2O + Acceptor + 2-heptaprenyl-3-methyl-5-hydroxy-6-methoxy-1,4-benzoquinol

The MetaCyc pathway above is ubiquinol-7 biosynthesis (eukaryotic).
Classes: Ubiquinol Biosynthesis; Quinol and Quinone Biosynthesis; Cofactor, Prosthetic Group, Electron Carrier, and Vitamin Biosynthesis